# C1y-C2y:*-*:C1x+C1y+S2a-C1x+C2y+S2a; C1y-C2y:*-*:C1y+C6a+N1y-C2y+C6a+N1y
KEGG reaction class RC03267 (atom-type changes at the reaction centre, the different atoms and the matched atoms)

## Substrate-product pairs
- Thienamycin / 2,3-Dihydrothienamycin

## Reactions
- 2,3-Dihydrothienamycin + 2-Oxoglutarate + Oxygen <=> Thienamycin + Succinate + CO2 + H2O (R10740)
